Potassium phosphate, dibasic (JAN/USP)
KEGG drug D02403
Also called: Mediject P (TN)

Properties
Formula: HPO4. 2K
Exact mass: 173.8887
Mol weight: 174.18

Efficacy
Replenisher (electrolyte)

Classification
USP drug classification > Electrolytes/Minerals/Metals/Vitamins > Electrolyte/ Mineral Replacement > Potassium
Therapeutic category of drugs in Japan > 3  Agents affecting metabolism > 33  Blood and body fluid agents > 331  Blood substitutes > 3319  Others

Comment
Same as: C13197
Therapeutic category: 3319
Product: D02403<JP>
Product (mixture): D04424<JP>

Cross-references
CAS: 7758-11-4
PubChem: 7849461
ChEBI: 131527
LigandBox: D02403
J-GLOBAL: J43.941J
